# translation initiation factor IF-2 initiation factor IF2-alpha (infB, PA4744)

Organism: Pseudomonas aeruginosa PAO1
Location: Cytoplasmic
General function: cellular protein metabolic process, translational initiation
Specific function: translation initiation factor activity, GTP binding, GTPase activity